resorcylide biosynthetic gene cluster (FunBGCs FBGC00088)

Organism: Sarocladium zeae NRRL 45893
Core enzymes: NR-PKS, HR-PKS

Genes, in cluster order
- resR1 (AHV78249.1; 933 aa, +): transcription factor ResR1
- resR2 (AHV78250.1; 775 aa, -): transcription factor ResR2
- resE (AHV78251.1; 565 aa, +): major facilitator superfamily transporter ResE
- resS1 (AHV78252.1; 2400 aa, -): polyketide synthase ResS1
- resS2 (AHV78253.1; 2211 aa, +): polyketide synthase ResS2

References: PMID 24597618, doi:10.1021/cb500043g